SynGO synapse annotation of APPL1
GO-CAM causal activity model. Organism: Homo sapiens.
Rationale: Fig1B: The APPL1 siRNA knocked down the endogenous expression of APPL1 by approximately 72% compared with either pSUPER empty vector or a scrambled siRNA. Fig1C-F: Transfection of APPL1 siRNA into neurons caused a significant decrease in the spine density as determined by GFP fluorescence as well as phalloidin staining compared to pSUPER empty vector or a scrambled siRNA. Expression of human GFP-APPL1 with the APPL1 siRNA completely rescued the siRNA-promoted defect in the development of spines and synapses indicating the APPL1 siRNA-mediated defect observed in the spine and synapse formation was due to endogenous loss of the protein. Fig2A-D: Overexpression of GFP-APPL1 lead to a 1.6 fold increase in the number of spines as compared to control. Similarly, expression of GFP-APPL1 showed a significant increase in the number of SV2 and PSD-95 clusters compared with GFP expressing controls. Dnyanada: The species of the protein used is homo sapien because the overexpressed APPL1 was derived from human cDNA.. Experimental description: Low density hippocampal neuronal cultures were prepared and maintained as previously described (Goslin et al., 1998).
Gene products: APPL1

Annotated activities:
1. activity of APPL1 [PMID 21236345]
   part of: maintenance of synapse structure (occurs in glutamatergic synapse (part of hippocampal formation)) [PMID 21236345]